Target: FZD10+LRP5
Organism: Homo sapiens
Identifier: complex of O75197_Q9ULW2

Regulation collected from pathway and interaction resources:
WNT3 (Proto-oncogene Wnt-3) acts on FZD10+LRP5 [CellChatDB, CellPhoneDB, ICELLNET; PMID 28733458]
WNT3A (Protein Wnt-3a) acts on FZD10+LRP5 [CellChatDB, CellPhoneDB, ICELLNET; PMID 28733458]
WNT7A (Protein Wnt-7a) acts on FZD10+LRP5 [CellChatDB, CellPhoneDB, ICELLNET; PMID 18567805]
WNT7B (Protein Wnt-7b) acts on FZD10+LRP5 [CellChatDB, CellPhoneDB, ICELLNET; PMID 28733458]
WNT9A (Protein Wnt-9a) acts on FZD10+LRP5 [CellChatDB, CellPhoneDB, ICELLNET; PMID 28733458]
WNT9B (Protein Wnt-9b) acts on FZD10+LRP5 [CellChatDB, CellPhoneDB, ICELLNET; PMID 28733458]
Signalling regulators without a cited paper, each inhibits FZD10+LRP5: APCDD1, RNF43, ZNRF3 [CellChatDB-cofactors]
Signalling regulators without a cited paper, each activates FZD10+LRP5: BAMBI [CellChatDB-cofactors]
Signalling regulators without a cited paper, each acts on FZD10+LRP5: WNT1, WNT16, WNT2, WNT2B, WNT4, WNT6, WNT8A, WNT8B [CellChatDB, CellPhoneDB]; WNT10A, WNT10B [CellChatDB]

Intercellular roles and location: adhesion, cell surface, cell surface ligand, extracellular, intracellular, matrix adhesion, plasma membrane, plasma membrane transmembrane, receptor, transmembrane